hsd3b2 (ZFIN:ZDB-GENE-030828-2)
GO-CAM causal activity model. Organism: Danio rerio.

Annotated activities:
- hsd3b2 has 3-beta-hydroxy-Delta5-steroid dehydrogenase (NAD+) activity [PMID 25974401]
- hsd3b2 acts causally upstream of or within embryonic morphogenesis [PMID 25974401]
- hsd3b2 acts causally upstream of or within steroid biosynthetic process [PMID 16437115]